Lipid IV(A) biosynthesis in Nitrobacter winogradskyi (strain ATCC 25391 / DSM 10237 / CIP 104748 / NCIMB 11846 / Nb-255)

Class: Glycolipid biosynthesis

Sub-pathway: lipid IV(A) from (3R)-3-hydroxytetradecanoyl-[acyl-carrier-protein] and UDP-N-acetyl-alpha-D-glucosamine
Step 6 of 6: Tetraacyldisaccharide 4'-kinase, gene lpxK (Nwi_2555), UniProt Q3SPI3, EC 2.7.1.130
  a lipid A disaccharide + ATP = a lipid IVA + ADP + H(+) [RHEA:67840]
  Function: Transfers the gamma-phosphate of ATP to the 4'-position of a tetraacyldisaccharide 1-phosphate intermediate (termed DS-1-P) to form tetraacyldisaccharide 1,4'-bis-phosphate (lipid IVA).
  Evidence for the pathway: by sequence model
